One subsystem of Cardiac mitochondrion model, a genome-scale metabolic model of Homo sapiens: 3 reactions.
The model file names no subsystems; reactions are grouped by the subsystem or pathway that their identifiers have in BiGG, VMH, KEGG or MetaCyc, so a group may be only a fragment of its pathway.

- ATP C10H12N5O13P3 + Coenzyme A + Hexadecanoate (n-C16:0) -> AMP C10H12N5O7P + Palmitoyl-CoA (n-C16:0CoA) + Diphosphate in the cytosol. FACOAL160i, no gene assigned.
- ATP C10H12N5O13P3 + Coenzyme A + Octadecanoate (n-C18:0) -> AMP C10H12N5O7P + Diphosphate + Stearoyl-CoA (n-C18:0CoA) in the cytosol. FACOAL180i, no gene assigned.
- ATP C10H12N5O13P3 + Coenzyme A + Octadecenoate (n-C18:1) -> AMP C10H12N5O7P + Octadecenoyl-CoA (n-C18:1CoA) + Diphosphate in the cytosol. FACOAL181i, no gene assigned.

Subsystem: Fatty acid synthesis